Organism: Listeria welshimeri serovar 6b str. SLCC5334
Source: RegPrecise 3
Regulator type: Transcription factor
Regulation mode: repressor
Size: 6 genes in 2 operons
Method: comparative genomics reconstruction; positions are relative to the first gene's start codon

Regulated operons:
- nrdA-nrdB-lin2257-lin2256. Sites: CTACTAAATATAGTTT at -367 (score 4.7); ACACTATAAGTAGTGG at -336 (score 4.3); ATACTATATATAGTAT at -174 (score 6). Genes: nrdA (lwe2172): Ribonucleotide reductase of class Ia (aerobic), alpha subunit (EC 1.17.4.1); nrdB (lwe2171): Ribonucleotide reductase of class Ia (aerobic), beta subunit (EC 1.17.4.1); lin2257 (lwe2170): flavodoxin; lin2256 (lwe2169): thioredoxin.
- nrdD-nrdG. Sites: AAACTTCATATTGTGT at -61 (score 4.6); ACACAATATATAGTTA at -29 (score 5.4). Genes: nrdD (lwe0253): Ribonucleotide reductase of class III (anaerobic), large subunit (EC 1.17.4.2); nrdG (lwe0254): Ribonucleotide reductase of class III (anaerobic), activating protein (EC 1.97.1.4).

Regulon: NrdR regulon
Biological process: Deoxyribonucleotide biosynthesis
Effector: Deoxyribonucleotides
Regulator family: NrdR
Regulator locus tag: lwe1575
Regulog: NrdR - Listeriaceae
